Regulon: KdgR regulon
Organism: Bacteroides ovatus ATCC 8483
Source: RegPrecise 3
Regulator type: Transcription factor
Regulation mode: repressor
Size: 10 genes in 4 operons
Method: comparative genomics reconstruction; positions are relative to the first gene's start codon
Biological process: Glucuronate utilization; Galacturonate utilization
Effector: 2-keto-3-deoxygluconate
Regulator family: LacI
Regulator locus tag: BACOVA_03831
Regulog: KdgR - Bacteroidaceae

Regulated operons:
- kduI1-kduD-BT3233. Site: ATCGTGTACGTAAACGAA at -66 (score 4.8). Genes: kduI1 (BACOVA_00140): 4-deoxy-L-threo-5-hexosulose-uronate ketol-isomerase (EC 5.3.1.17); kduD (BACOVA_00141): 2-deoxy-D-gluconate 3-dehydrogenase (EC 1.1.1.125); BT3233 (BACOVA_00143): putative secreted glycosyl hydrolase.
- kdgR-uxaA. Sites: TTCGTGTGCGGGCACAAA at -125 (score 5.9); ATTGTGTGCGAGCACAAA at -43 (score 6). Genes: kdgR (BACOVA_03831): Predicted transcriptional regulator for altronate catabolism, LacI family; uxaA (BACOVA_03832): Altronate hydrolase (EC 4.2.1.7).
- sgcC-kduI2-hexT. Sites: TTCGTGCACGGAAACGAC at -193 (score 4.5); TTTGTGCACGCAAACGTC at -171 (score 4.3). Genes: sgcC (BACOVA_04898): putative phosphotransferase enzyme II, C component; kduI2 (BACOVA_04897): 4-deoxy-L-threo-5-hexosulose-uronate ketol-isomerase (EC 5.3.1.17); hexT (BACOVA_04896): Hexuronate transporter.
- kdgK-kdgA. Sites: TTTGTGCTCGCACACAAT at -228 (score 6); TTTGTGCCCGCACACGAA at -146 (score 5.9). Genes: kdgK (BACOVA_03830): 2-dehydro-3-deoxygluconate kinase (EC 2.7.1.45); kdgA (BACOVA_03829): 2-dehydro-3-deoxyphosphogluconate aldolase (EC 4.1.2.14).
